Target: MYO7A
Organism: Homo sapiens
Identifier: Q13402
Protein name: Unconventional myosin-VIIa

Regulation collected from pathway and interaction resources:
1. PCDH15 (Protocadherin-15) activates MYO7A [SPIKE; PMID 16481439]
2. Binding partners, no direction known: ACTA1 [HPRD, SPIKE; PMID 12466270, 18160714]; ADGRV1 [SPIKE; PMID 17567809]; CAMK2A [SPIKE; PMID 11171103]; CLRN1 [SPIKE; PMID 12080385]; MAP2 [HPRD, SPIKE; PMID 11171103]; PRKAR1A [HPRD, Lit-BM-17; PMID 10889203]; USH1C [HINT, HPRD, SPIKE; PMID 12485990, 28660889, 12588794, 16713569, 17567809]; USH1G [SPIKE; PMID 15590703]; USH2A [SPIKE; PMID 16301217, 17567809]; VEZT [HPRD, Lit-BM-17, SPIKE; PMID 11080149]; WHRN [HPRD, SPIKE; PMID 15590698]

Intercellular roles and location: intracellular, intracellular intercellular related